Relations of Homo sapiens SPRED2 in PhosphoSitePlus, through Pathway Commons

SPRED2 has its phosphorylation controlled by RPS6KA3 [PMID 23312004, 37149146].